SCD (Stearoyl-CoA desaturase, O00767), Homo sapiens
===================================================

Lipid metabolism enzyme curated in SwissLipids (SLP:000000465). Curated reactions: 2.

1. 2 [Fe(II)-cytochrome b5] + 2 H(+) + hexadecanoyl-CoA + O2 => (9Z)-hexadecenoyl-CoA + 2 [Fe(III)-cytochrome b5] + 2 H2O (RHEA:36932)
2. 2 [Fe(II)-cytochrome b5] + 2 H(+) + O2 + octadecanoyl-CoA => (9Z)-octadecenoyl-CoA + 2 [Fe(III)-cytochrome b5] + 2 H2O (RHEA:19722)